Protein: G6PD (glucose-6-phosphate dehydrogenase)
Organism: Homo sapiens
Source: PhosphoSitePlus regulatory sites
Protein type: Carbohydrate Metabolism - pentose phosphate pathway; Cell development/differentiation; EC 1.1.1.49; Other Amino Acids Metabolism - glutathione; Oxidoreductase
UniProt: P11413

Modified sites with a known effect (17):
- S40 phosphorylation: IFIIMGAsGDLAKKK | domain G6PD_N | function: protein stabilization; enzymatic activity, induced | process: carcinogenesis, inhibited; apoptosis, induced | note: stabilizes HK2 | PMID 33398181
- K89 acetylation: KQSEPFFkATPEEKL | domain G6PD_N | function: protein conformation; enzymatic activity, induced; enzymatic activity, altered | note: ubiquitylation of adjacent K95/K97; lowers the thermodynamic stability of G6PD | PMID 37798264
- Y112 phosphorylation: NSYVAGQyDDAASYQ | domain G6PD_N | function: enzymatic activity, induced | process: carcinogenesis, induced; cell growth, induced | PMID 33686238
- T145 phosphorylation: FYLALPPtVYEAVTK | function: molecular association, regulation; enzymatic activity, induced | process: cell growth, induced | other binding: Other (induced) | note: induces binding to NADP | PMID 37478541
- K171 acetylation: WNRIIVEkPFGRDLQ | domain G6PD_N | function: enzymatic activity, inhibited; enzymatic activity, altered | process: carcinogenesis, inhibited; cell growth, inhibited | note: K171Q mutant reduces tumor growth when expressed in nude mice. | PMID 33630390; 37798264
- S210 phosphorylation: FGRDLQSsDRLSNHI | domain G6PD_N | function: enzymatic activity, induced | PMID 20649491
- Y249 phosphorylation: GTEGRGGyFDEFGII | domain G6PD_C | function: enzymatic activity, induced | process: carcinogenesis, inhibited; cell growth, inhibited | PMID 37491277
- T266 phosphorylation: NIACVILtFKEPFGT | domain G6PD_C | function: enzymatic activity, induced | PMID 20649491
- Y322 phosphorylation: EGEATKGyLDDPTVP | domain G6PD_C | function: enzymatic activity, induced | process: carcinogenesis, inhibited; cell growth, inhibited | PMID 37491277
- K386 acetylation: DIFHQQCkRNELVIR | domain G6PD_C | function: enzymatic activity, altered | PMID 37798264
- Y401 phosphorylation: VQPNEAVyTKMMTKK | domain G6PD_C | function: protein conformation; enzymatic activity, induced | PMID 32863204
- K403 acetylation: PNEAVYTkMMTKKPG | domain G6PD_C | function: protein degradation; molecular association, regulation; enzymatic activity, inhibited; protein conformation; phosphorylation | process: carcinogenesis, inhibited; cell growth, inhibited; apoptosis, induced | protein binding: p53 (induced); G6PD (disrupted) | note: induction of apoptotic signaling; negatively regulates dimerization;  reshaped the dimer interface and propagated to the substrate binding | PMID 24769394; 27586085; 35065072; 37798264
- K408 acetylation: YTKMMTKkPGMFFNP | domain G6PD_C | function: enzymatic activity, altered | PMID 37798264
- Y428 phosphorylation: DLTYGNRyKNVKLPD | domain G6PD_C | process: cell motility, altered | note: modulates Akt activity | PMID 19359662
- K432 acetylation: GNRYKNVkLPDAYER | domain G6PD_C | function: enzymatic activity, altered | PMID 37798264
- Y503 phosphorylation: MKRVGFQyEGTYKWV | domain G6PD_C | function: protein degradation; molecular association, regulation; enzymatic activity, inhibited; protein conformation | process: apoptosis, induced | protein binding: p53 (induced); G6PD (disrupted) | note: induction of apoptotic signaling; negatively regulates dimerization;  reshaped the dimer interface and propagated to the substrate binding | PMID 37798264
- Y507 phosphorylation: GFQYEGTyKWVNPHK | domain G6PD_C | process: cell motility, altered | note: modulates Akt activity | PMID 19359662
